Organism: Mus musculus

Ligands in cell-cell communication lists:
Rb1 (Retinoblastoma-associated protein): listed by Ding 2016

Receptor: Chek2
Protein name: Serine/threonine-protein kinase Chk2